MNXR180976: D-arabinose 1-dehydrogenase [NAD(P)]

Reaction: NADH + H(+) + D-arabinono-1,4-lactone = alpha-D-arabinopyranose + NAD(+)
Mass and charge balanced.
Compounds:
- NADH (MNXM10; chebi:57945), C21H27N7O14P2, charge -2, SMILES NC(=O)C1=CN([C@@H]2O[C@H](COP(=O)([O-])OP(=O)([O-])OC[C@H]3O[C@@H](N4C=NC5=C4N=CN=C5N)[C@H](O)[C@@H]3O)[C@@H](O)[C@H]2O)C=CC1
- H(+) (MNXM1; mnx:PROTON), H, charge 1, SMILES [H+]
- D-arabinono-1,4-lactone (MNXM778; chebi:16292), C5H8O5, charge 0, SMILES O=C1O[C@H](CO)[C@@H](O)[C@@H]1O
- alpha-D-arabinopyranose (MNXM40988; chebi:46995), C5H10O5, charge 0, SMILES O[C@H]1[C@H](O)[C@@H](O)OC[C@H]1O
- NAD(+) (MNXM8; chebi:57540), C21H26N7O14P2, charge -1, SMILES NC(=O)C1=CC=C[N+]([C@@H]2O[C@H](COP(=O)([O-])OP(=O)([O-])OC[C@H]3O[C@@H](N4C=NC5=C4N=CN=C5N)[C@H](O)[C@@H]3O)[C@@H](O)[C@H]2O)=C1
EC numbers: 1.1.1.117 (D-arabinose 1-dehydrogenase [NAD(P)(+)])

The same reaction in each source database:
- ModelSEED rxn35588 (D-arabinose 1-dehydrogenase [NAD(P)]; 1.1.1.117-RXN.c.metaexp.CPD-12047_NAD_NADH; D-arabinose 1-dehydrogenase [NAD(P)+]; D-arabinose:NAD(P)+ 1-oxidoreductase): NAD + alpha-D-arabinopyranose = NADH + H+ + D-Arabinono-1,4-lactone
